# acetolactate synthase

Organism: Arabidopsis thaliana

## Reactions catalysed
2 Pyruvic acid => (S)-2-Acetolactate + Carbon dioxide

## Subunits
Acetolactate synthase, chloroplastic (ALS, UniProt P17597), EC 2.2.1.6. Catalyzes the formation of acetolactate from pyruvate, the first step in valine and isoleucine biosynthesis.
acetolactate synthase small subunit 1 (VAT1, UniProt Q9FFF4), EC 2.2.1.6. Acetolactate synthase small subunit 1 is a regulatory subunit of acetolactate synthase.
acetolactate synthase small subunit 2 (At2g31810, UniProt Q93YZ7), EC 2.2.1.6. Acetolactate synthase small subunit 2 is a regulatory subunit of acetolactate synthase.